3-phosphoshikimate 1-carboxyvinyltransferase (gene AROA, UniProt Q8E0U0, HMDBP12958); also called 5-enolpyruvylshikimate-3-phosphate synthase, EPSP synthase, EPSPS

Organism: Streptococcus agalactiae 2603V/R
EC: 2.5.1.19
Specific function: Catalyzes the transfer of the enolpyruvyl moiety of phosphoenolpyruvate (PEP) to the 5-hydroxyl of shikimate-3-phosphate (S3P) to produce enolpyruvyl shikimate-3-phosphate and inorganic phosphate.
Domains: EPSP_synthase (PF00275)

Pathways
Biosynthesis of amino acids (map01230); Biosynthesis of secondary metabolites (map01110); chorismate biosynthesis; Phenylalanine, tyrosine and tryptophan biosynthesis (map00400)

Associated metabolites
D-Erythrose; Shikimate-3-phosphate

Gene Ontology
Biological process: cellular amino acid biosynthetic process; aromatic amino acid family biosynthetic process; chorismate biosynthetic process
Cellular component: cytoplasm
Molecular function: 3-phosphoshikimate 1-carboxyvinyltransferase activity

References
PMID 12200547